Relations of Homo sapiens 3beta-hydroxycholest-5-en-26-oic acid in Comparative Toxicogenomics Database, through Pathway Commons

3beta-hydroxycholest-5-en-26-oic acid is produced from cholesterol.